Curated chemical-gene interactions, Comparative Toxicogenomics Database
Organism: Mus musculus

The compound results in increased expression of mRNA:
- Ca13, Ccnb1, Chek1, Dmp1, Fosl1, Hells, Il1rl1, Jun, Junb, Mcm3, Orm1, Phex, Pik3r5, Prl2c3, Rad51ap1, Slc2a1, Stmn1, Tfrc (PMID 19000923)
- Ccl2 (PMID 19063610)

The compound results in increased phosphorylation of protein:
- Cd79a, Cd79b, Lyn (PMID 8559152)
- Mapk1, Mapk3, Met (PMID 22374166)
- Fgfr4 (PMID 8576110)
- Insr (PMID 2458350)
- Rb1 (PMID 14971663)

The compound results in increased expression of protein:
- Ccna2, Ccne1, E2f1 (PMID 14971663)
- Epor, Gata1 (PMID 16137666)
- Cdkn1a (PMID 11931974)

The compound results in decreased activity of protein:
- Abcb11 (PMID 11343252)
- Abcb1a (PMID 12670938)
- Pgp (PMID 24338473)
- Ptpn1 (PMID 18534569)

The compound results in increased degradation of protein:
- Cdc25a (PMID 12435075)

The compound affects the degradation of protein:
- Cdc25c (PMID 12435075)

The compound results in increased activity of protein:
- Trp53 (PMID 10922372)

Interactions in context:
- Verapamil promotes the reaction [the compound results in decreased activity of ABCB1A protein] (PMID 12670938)
- the compound inhibits the reaction [ABCC1 protein results in increased hydrolysis of Adenosine Triphosphate] (PMID 10856430)
- the compound results in increased phosphorylation of and results in increased activity of AKT1 protein (PMID 14971663)
- 2-(4-morpholinyl)-8-phenyl-4H-1-benzopyran-4-one inhibits the reaction [the compound results in increased expression of CCNA2 protein] (PMID 14971663)
- Wortmannin inhibits the reaction [the compound results in increased expression of CCNA2 protein] (PMID 14971663)
- 2-(4-morpholinyl)-8-phenyl-4H-1-benzopyran-4-one inhibits the reaction [the compound results in increased expression of CCNE1 protein] (PMID 14971663)
- Wortmannin inhibits the reaction [the compound results in increased expression of CCNE1 protein] (PMID 14971663)
- TRP53 protein affects the reaction [the compound affects the degradation of CDC25C protein] (PMID 12435075)
- pifithrin inhibits the reaction [the compound results in increased activity of CDKN1A protein] (PMID 11931974)
- TRP53 protein affects the reaction [the compound results in increased expression of CDKN1A protein] (PMID 12435075)
- 2-(4-morpholinyl)-8-phenyl-4H-1-benzopyran-4-one inhibits the reaction [the compound results in increased expression of E2F1 protein] (PMID 14971663)
- Wortmannin inhibits the reaction [the compound results in increased expression of E2F1 protein] (PMID 14971663)
- EGF protein promotes the reaction [the compound inhibits the reaction [[Dexamethasone co-treated with 1-Methyl-3-isobutylxanthine] results in increased expression of PPARG protein]] (PMID 16971554)
- the compound promotes the reaction [HGF protein results in increased expression of PCNA mRNA] (PMID 22374166)
- [Chromium Compounds co-treated with the compound] promotes the reaction [INS1 protein results in increased uptake of Glucose] (PMID 16842748)
- [Chromium co-treated with the compound] promotes the reaction [INS1 protein results in increased uptake of Glucose] (PMID 16842748)
- the compound promotes the reaction [INS1 protein results in increased phosphorylation of INSR protein] (PMID 16842748)
- the compound promotes the reaction [INS1 protein results in increased phosphorylation of MAPK1 protein] (PMID 16842748)
- the compound promotes the reaction [INS1 protein results in increased phosphorylation of MAPK3 protein] (PMID 16842748)
- the compound promotes the reaction [INS1 protein results in increased uptake of Glucose] (PMID 16842748)
- oxophenylarsine promotes the reaction [the compound results in increased phosphorylation of INSR protein] (PMID 2458350)
- the compound inhibits the reaction [Mustard Gas results in increased activity of PLAU protein] (PMID 9101041)
- the compound promotes the reaction [Tetrachlorodibenzodioxin results in increased expression of PTGS2 mRNA] (PMID 19063610)
- 2-(4-morpholinyl)-8-phenyl-4H-1-benzopyran-4-one inhibits the reaction [the compound results in increased phosphorylation of RB1 protein] (PMID 14971663)
- Wortmannin inhibits the reaction [the compound results in increased phosphorylation of RB1 protein] (PMID 14971663)
- SRC protein affects the susceptibility to the compound (PMID 17551092)
- the compound inhibits the reaction [Quercetin results in increased expression of STAR mRNA] (PMID 17332522)
- Hydrogen Peroxide affects the reaction [the compound results in increased activity of TRP53 protein] (PMID 10922372)
- pifithrin inhibits the reaction [the compound results in increased activity of TRP53 protein] (PMID 11931974)
- the compound promotes the reaction [Tetrachlorodibenzodioxin results in increased expression of VEGFA mRNA] (PMID 19063610)

Effects on cell and tissue processes:
- the compound results in decreased cell death, in Embryonic Structures, Cells, Cultured (PMID 2153551)
- [Calcium co-treated with the compound] results in increased positive regulation of mitochondrial membrane permeability, in Liver, Mitochondria (PMID 22236255)
- Cyclosporine inhibits the reaction [[Calcium co-treated with the compound] results in increased positive regulation of mitochondrial membrane permeability], in Liver, Mitochondria (PMID 22236255)

Compound: Vanadates (MeSH D014638)
